MNXR113455: (-)-vetispiradiene,[reduced NADPH---hemoprotein reductase]:oxygen 2alpha-oxidoreductase

Reaction: 2 [Reduced NADPH---hemoprotein reductase] + (-)-vetispiradiene + 2 O2 = 2 [Oxidized NADPH---hemoprotein reductase] + solavetivone + 3 H2O
Not balanced or not checked.
Compounds:
- [Reduced NADPH---hemoprotein reductase] (MNXM728239; keggC:C03024)
- (-)-vetispiradiene (MNXM730755; chebi:46971), C15H24, charge 0, SMILES C=C(C)[C@@H]1CC[C@@]2(C1)C(C)=CCC[C@H]2C
- O2 (MNXM735438; chebi:15379), O2, charge 0, SMILES O=O
- [Oxidized NADPH---hemoprotein reductase] (MNXM729103; keggC:C03161)
- solavetivone (MNXM733475; chebi:9192), C15H22O, charge 0, SMILES C=C(C)[C@@H]1CC[C@@]2(C1)C(C)=CC(=O)C[C@H]2C
- H2O (WATER; mnx:WATER), H2O, charge 0, SMILES [H]O[H]
EC numbers: 1.14.14.151 (premnaspirodiene oxygenase)

The same reaction in each source database:
- KEGG R10073 ((-)-vetispiradiene,[reduced NADPH---hemoprotein reductase]:oxygen 2alpha-oxidoreductase): Vetispiradiene + 2 [Reduced NADPH---hemoprotein reductase] + 2 Oxygen <=> Solavetivone + 2 [Oxidized NADPH---hemoprotein reductase] + 3 H2O
